crh
Organism: Homo sapiens
Source: HGNC, functional category of intercellular communication
Parent category: receptor

Members (2):
CRHR1, CRHR2